MNXR190702: Fatty acid intracellular transport

Reaction: (5Z,8Z,11Z,14Z)-eicosatetraenoyl-CoA (MNXM1104493) [side 1] = (5Z,8Z,11Z,14Z)-eicosatetraenoyl-CoA (MNXM1104493) [side 2]
Mass and charge balanced. Transport between compartments.
Compounds:
- (5Z,8Z,11Z,14Z)-eicosatetraenoyl-CoA (MNXM1104493; chebi:57368), C41H62N7O17P3S, charge -4, SMILES CCCCC/C=C\C/C=C\C/C=C\C/C=C\CCCC(=O)SCCNC(=O)CCNC(=O)[C@H](O)C(C)(C)COP(=O)([O-])OP(=O)([O-])OC[C@H]1O[C@@H](N2C=NC3=C2N=CN=C3N)[C@H](O)[C@@H]1OP(=O)([O-])[O-]

The same reaction in each source database:
- BiGG ARACHDCOAtx (Fatty acid intracellular transport): C20:4-CoA [peroxisome] = C20:4-CoA [cytosol]
- ModelSEED rxn32964 (TR_met136_c_p): Arachidonyl-CoA [inside] = Arachidonyl-CoA [outside]
- ModelSEED rxn32970 (TR_met136_c_x): Arachidonyl-CoA [inside] = Arachidonyl-CoA [outside]
- VMH ARACHDCOAtx: arachidonoyl-CoA(4-) [cytosol] => arachidonoyl-CoA(4-) [peroxisome]
